4-nitropyrene
Mus musculus, Comparative Toxicogenomics Database, MeSH C062494

Interactions in context:
- [Particulate Matter results in increased abundance of 4-nitropyrene] which results in increased secretion of TNF protein (PMID 32007923)
